Reaction: S-adenosyl-L-homocysteine (MNXM1102167) + phylloquinone (MNXM1364296) + H(+) (MNXM1) = S-adenosyl-L-methionine (MNXM1363767) + demethylphylloquinone (MNXM35431)
Mass and charge balanced.
Compounds:
- S-adenosyl-L-homocysteine (MNXM1102167; chebi:57856), C14H20N6O5S, charge 0, SMILES NC1=NC=NC2=C1N=CN2[C@@H]1O[C@H](CSCC[C@H]([NH3+])C(=O)[O-])[C@@H](O)[C@H]1O
- phylloquinone (MNXM1364296; chebi:18067), C31H46O2, charge 0, SMILES CC1=C(C/C=C(\C)CCC[C@H](C)CCC[C@H](C)CCCC(C)C)C(=O)C2=C(C=CC=C2)C1=O
- H(+) (MNXM1; mnx:PROTON), H, charge 1, SMILES [H+]
- S-adenosyl-L-methionine (MNXM1363767; chebi:59789), C15H23N6O5S, charge 1, SMILES C[S+](CC[C@H]([NH3+])C(=O)[O-])C[C@H]1O[C@@H](N2C=NC3=C2N=CN=C3N)[C@H](O)[C@@H]1O
- demethylphylloquinone (MNXM35431; chebi:31087), C30H44O2, charge 0, SMILES C/C(=C\CC1=CC(=O)C2=C(C=CC=C2)C1=O)CCC[C@H](C)CCC[C@H](C)CCCC(C)C

The same reaction in each source database:
- BiGG: S-Adenosyl-L-homocysteine + H+ + Phylloquinone = S-Adenosyl-L-methionine + Demethylphylloquinone
- ModelSEED: S-Adenosyl-L-methionine + Demethylphylloquinone = S-Adenosyl-homocysteine + H+ + Vitamin K1
- VMH: S-Adenosyl-L-methionine + Demethylphylloquinone => h + S-Adenosyl-L-homocysteine + phylloquinone

Names: S-adenosylmethione:2-demthylphylloquinone methyltransferase; Demethylphylloquinone methyltransferase; R06859; demethylmenaquinone methyltransferase
EC numbers: 2.1.1.163 (demethylmenaquinone methyltransferase)
Source identifiers: BiGG AMPQT_h, BiGG DMTPHT, ModelSEED rxn04674, VMH PHYQS
MetaNetX MNXR153385
